MNXR159632: Monogalactosyl-diacylglycerol galactohydrolase (14:0/16:0)

Reaction: 1,2-Diacyl-sn-glycerol(14:0/16:0) + D-Galactose = 1,2-Diacyl-3-O-galactosyl-sn-glycerol(14:0/16:0) + H2O
Not balanced or not checked.
Compounds:
- 1,2-Diacyl-sn-glycerol(14:0/16:0) (MNXM1091498; biggM:12dgr140160)
- D-Galactose (MNXM1364488; biggM:gal), C6H12O6, charge 0, SMILES OC[C@H]1O[C@H](O)[C@H](O)[C@@H](O)[C@H]1O
- 1,2-Diacyl-3-O-galactosyl-sn-glycerol(14:0/16:0) (MNXM1093362; biggM:mgdg140160)
- H2O (WATER; mnx:WATER), H2O, charge 0, SMILES [H]O[H]

The same reaction in each source database:
- BiGG MGDGGH_MYRS_PALM_c (Monogalactosyl-diacylglycerol galactohydrolase (14:0/16:0)): D-Galactose + 1,2-Diacyl-sn-glycerol(14:0/16:0) = H2O H2O + 1,2-Diacyl-3-O-galactosyl-sn-glycerol(14:0/16:0)
